Increase, Oxidative Stress leads to Increased Pro-inflammatory mediators
Key event relationship 2772, AOP-Wiki
Upstream event: Increase, Oxidative Stress
Downstream event: Increased Pro-inflammatory mediators

Taxa (evidence): human (low), mouse (high), rat (moderate)
Life stages: Juvenile (low), Adult (low), Not Otherwise Specified (moderate)
Sex: Male (high), Female (low), Unspecific (low)

Part of:
- Deposition of energy leads to abnormal vascular remodeling (AOP 470)

Description:
The increase in reactive oxygen species (ROS) and reactive nitrogen species (RNS) during a state of oxidative stress can stimulate an increase in pro-inflammatory mediators. Reactive oxygen and nitrogen species (RONS) cause cellular damage, which leads to the production of pro-inflammatory mediators (Slezak et al., 2015; Sylvester et al., 2018; Wang et al., 2019a). In addition, ROS can act as second messenger signalling molecules in activating pro-inflammatory transcription factor nuclear factor kappa B (NF-κB), resulting in increased production of pro-inflammatory cytokines and adhesion factors (Ping et al., 2020; Slezak et al., 2017; Slezak et al., 2015; Sylvester et al., 2018; Venkatesulu et al., 2018; Wang et al., 2019a). The inflammatory state induced by RONS will further increase RONS, leading to a cycle of chronic inflammation and oxidative stress (Venkatesulu et al., 2018; Wang et al., 2019a).

Evidence collection:
The strategy for collating the evidence on radiation stressors to support the relationship is described in Kozbenko et al 2022. Briefly, a scoping review methodology was used to prioritize studies based on a population, exposure, outcome, endpoint statement.

Weight of evidence:
Overall weight of evidence: Moderate

Biological plausibility:
The biological plausibility of the linkage between oxidative stress and pro-inflammatory mediators is strongly supported by review papers on the subject (Ping et al., 2020; Ramadan et al., 2021; Slezak et al., 2017; Slezak et al., 2015; Sylvester et al., 2018; Venkatesulu et al., 2018; Wang et al., 2019a). Pro-inflammatory mediators are released in instances of cell damage to recruit macrophages, monocytes, and other scavengers to ingest and degrade dead and damaged cells. As a major pathway of cell damage, oxidative stress causes upregulation of pro-inflammatory mediators including NF-κB, transforming growth factor-β (TGF-β), tumour necrosis factor-α (TNF-α), interleukin-1 (IL-1), and interleukin-6 (IL-6) (Ping et al., 2020; Slezak et al., 2017; Slezak et al., 2015; Sylvester et al., 2018; Venkatesulu et al., 2018; Wang et al., 2019a). Oxidative stress also stimulates a rise in pro-inflammatory adhesion factors, such as E-selectin, intercellular adhesion molecule-1 (ICAM1), and vascular cell adhesion molecule-1 (VCAM1), which facilitate inflammation by assisting the entrance of inflammatory cells into tissues and recruiting macrophages (Ping et al., 2020; Slezak et al., 2017; Slezak et al., 2015; Sylvester et al., 2018; Venkatesulu et al., 2018; Wang et al., 2019a).
Once antioxidant levels become exhausted in a state of oxidative stress, ROS are present in higher concentrations and can therefore act more effectively as second messenger signalling molecules in activating pro-inflammatory transcription factors, such as NF-κB, and stimulating production of pro-inflammatory cytokines, such as IL-1, IL-6 and TNF-α (Ping et al., 2020; Sylvester et al., 2018; Wang et al., 2019a). NF-κB is normally kept in an inactive state through formation of a complex with the IkB family of inhibitor proteins but is activated by oxidative stress through nuclear translocation of the complex to the promoter areas of inflammation regulatory genes (Ping et al., 2020; Slezak et al., 2017). The macrophages that are recruited in the resulting inflammatory response can also produce ROS and activate the pro-inflammatory mediator, TGF-β, forming a positive feedback loop (Venkatesulu et al., 2018). Another positive feedback loop is formed by ROS and NF-κB, as ROS activates NF-κB, resulting in the expression of the genes cyclooxygenase-2 (COX-2) and 5-lipoxygenase (5-LPO), which are responsible for ROS production (Ping et al., 2020). In addition, NF-κB is also involved in the production of the pro-inflammatory adhesion factors ICAM and VCAM (Ping et al., 2020; Slezak et al., 2017; Slezak et al., 2015).
Oxidative stress may also result in oxidation of low-density lipoproteins, allowing the lipoproteins to be ingested by macrophages. This could initiate the atherosclerotic process (plaque build-up in the arteries) and subsequently lead to lipid cells secreting pro-inflammatory cytokines, such as IL-1β and TGF-β (Ramadan et al., 2021; Slezak et al., 2017; Sylvester et al., 2018; Ping et al., 2020; Venkatesulu et al., 2018).

Empirical evidence:
The empirical evidence relevant to this KER provides moderate support for the linkage between increases in oxidative stress and increases in pro-inflammatory mediators. The evidence to support this relationship comes from studies examining the effects of ionizing radiation, such as 137Cs gamma-rays, on the cardiovascular system. There is moderate evidence for a dose- and time-dependent relationship between oxidative stress and pro-inflammatory mediators (Abdel-Magied & Shedid, 2019; Chen et al., 2019; Cho et al., 2017; Ismail et al., 2015; Ismail et al., 2016; Karam et al., 2019; Philipp et al., 2020; Wang et al., 2019a).
Dose Concordance
Current literature on the dose-dependent relationship between oxidative stress and increases in pro-inflammatory mediators is moderate. Chen et al. (2019) exposed male Sprague Dawley rats to simulated microgravity for 7 and 21 days and measured levels of the oxidative stress marker H2O2 along with the pro-inflammatory mediators, IL-6, interferon-gamma (IFN-γ), and TNF-α. Their finding provided evidence of dose concordance between oxidative stress and pro-inflammatory mediators, as the study observed more significant changes to H2O2 levels at 7 days than 21 days, while IL-6, IFN-γ, and TNF-α levels were more significantly affected at day 21 than day 7 (Chen et al., 2019). Philipp et al. (2020) irradiated human telomerase-immortalized coronary artery endothelial cells (TICAE cells) with 0.25, 0.5, 2, and 10 Gy of 137Cs gamma rays. They found that superoxide dismutase (SOD) decreased consistently at 2 Gy, while pro-inflammatory mediators showed consistent increases at 2 or 10 Gy, but not at lower doses. Other studies using gamma rays show levels of oxidative stress markers increase with subsequent increases to pro-inflammatory mediators following exposure to high doses (>2 Gy), with some markers being significantly affected at low doses (<2 Gy) (Abdel-Magied & Shedid, 2019; Cho et al., 2017; Ismail et al., 2016; Ismail et al., 2015; Karam et al., 2019). However, not all studies demonstrated dose concordance. Wang et al. (2019b) irradiated human endothelial cells with various doses of gamma rays. They found pro-inflammatory mediators significantly increased at lower doses (0.2-5Gy) than oxidative stress (5 Gy only), although this could be due to the sensitivity of the assays.
Time Concordance
Current literature on the time-dependent relationship between oxidative stress and increases in pro-inflammatory mediators is low. Cho et al. (2017) irradiated male C57BL/6 mice and measured levels of superoxide and the pro-inflammatory mediators TNF-α and monocyte chemoattractant protein (MCP-1), at 4, 8, and 24 hours post-irradiation. Oxidative stress and pro-inflammatory mediators demonstrated a time concordant relationship, as ROS levels were significantly increased at 4 hours post-irradiation, while both pro-inflammatory mediators did not significantly change until 8 hours (Cho et al., 2017). Philipp et al. (2020) irradiated telomerase immortalized human coronary artery endothelial cells and measured levels of the antioxidant, SOD1, and the pro-inflammatory adhesion factor, ICAM1, at 4 hours, 24 hours, 48 hours, and 1 week post-irradiation. Neither SOD1 nor ICAM1 followed consistent changes over time across all doses. However, the earliest decrease in SOD1 and the earliest increase in ICAM1 were both found at 4 hours (Philipp et al., 2020).
Incidence concordance
Few studies demonstrated incidence concordance between oxidative stress and increased pro-inflammatory mediators. In human TICAE cells irradiated with 2 Gy of gamma rays, SOD1 was decreased 0.5-fold at 24h post-irradiation, while ICAM1 was increased 1.1-fold at this dose and time (Philipp et al., 2020).
Essentiality
Studies that treated models with countermeasures to suppress the increase in oxidative stress caused by ionizing radiation exposure found that subsequent increases in pro-inflammatory mediators were also significantly attenuated (Abdel-Magied & Shedid, 2019; Karam et al., 2019). Blocking ionizing radiation effect on oxidative stress (upstream KE) and analyzing the subsequent effect on pro-inflammatory mediators (downstream KE) provided evidence for essentiality between the KEs.
Treatment of irradiated albino rat heart tissue with the antidiabetic drug, metformin (50 mg/kg daily for 2 weeks), provided evidence for its efficacy as an antioxidant and anti-inflammatory drug. Metformin treatment following irradiation resulted in a recovery of SOD and catalase (CAT) activity to 90% and 44%, respectively, compared to irradiated groups. In addition to attenuating ionizing radiation effect on oxidative stress, metformin mitigated increases to NF-κB, TNF-α, and IL-6 levels, as well as reduced elevated E-selectin, ICAM, and VCAM levels by 0.5-, 0.55-, and 0.6-fold, respectively (Karam et al., 2019).
Irradiated Wistar albino rats were treated with the food and drug additive ZnO-NP (10 mg/kg daily for 2 weeks), which has antioxidant effects. Treatment with ZnO-NPs attenuated all IR-induced changes to oxidative and inflammatory markers. Compared to the irradiated group, ZnO-NP treatment resulted in restoration of CAT, SOD, glutathione (GSH), and glutathione peroxidase (GPx) levels by ~104%, ~73%, ~91%, and ~73%, respectively. Elevated levels of ICAM, TNF-α, IL-18, and C-reactive protein (CRP) were reduced by ~44%, ~46%, ~45%, and ~42%, respectively, compared to irradiated groups (Abdel-Magied & Shedid, 2019).
Irradiated Wistar rats were treated with flaxseed oil (FSO) (500 mg/kg-bw daily for 7 days), which has a uniquely high content of the antioxidant lignans. Treatment with FSO significantly reduced IR-induced changes to both antioxidants and pro-inflammatory mediators. IR-induced reductions to the activity of the antioxidants SOD, CAT, and GSH-Px were significantly alleviated back to levels statistically similar to the controls. Reduced levels of pro-inflammatory mediators, TNF-α, IL-1β, and IL-6, back to control levels was also observed (Ismail et al., 2016).

Uncertainties and inconsistencies:
- Chen et al. (2019) found that levels of the pro-inflammatory mediators IL-6, IFN-γ, and TNF-α decreased following 7 and 21 days of microgravity exposure, contrary to the trend generally observed following ionizing radiation exposure (Chen et al., 2019).

Known modulating factors:
Modulating factor | Details | Effects on the KER | References
Drug | Metformin (antidiabetic drug) | 50 mg/kg daily for 2 weeks restored SOD and CAT levels while reducing various pro-inflammatory mediators after irradiation | Karam et al., 2019
Drug | ZnO-NPs (antioxidant properties) | 10 mg/kg daily for 2 weeks attenuated all radiation-induced changes to oxidative stress and pro-inflammatory markers | Abdel-Magied & Shedid, 2019
Drug | FSO (contains antioxidants) | CAT, SOD, GSh and GPx levels were restored, and reduced pro-inflammatory mediator levels | Ismail et al., 2016

Quantitative understanding:
Several examples of studies that provide quantitative understanding of the relationship are summarized. All data represented is statistically significant unless otherwise indicated.

Response-response relationship:
Dose/Incidence Concordance
Reference | Experiment Description | Result
Karam et al., 2019 | In vivo. Adult male albino rats underwent whole-body irradiation with 5 Gy of 137Cs gamma rays at a rate of 0.665 cGy/s. Measurements of oxidative stress markers, including levels of the antioxidants SOD and CAT, were taken from the heart tissue of the rats, along with measurements of inflammatory markers, including nuclear factor kappa B (NF- κB), tumour necrosis factor-α (TNF-α), and interleukin-6 (IL-6), as well as the pro-inflammatory adhesion factors, E-selectin, ICAM, and VCAM. | Compared to non-irradiated controls, activity levels of SOD and CAT decreased significantly by 57% and 43%, respectively. This was accompanied by significant increases to inflammatory markers by 96%, 335%, and 292% to NF-κB, TNF-α, and IL-6, respectively. There were also similarly significant increases in the endothelial adhesion molecules, E-selectin, ICAM, and VCAM, by 287%, 234%, and 207%, respectively.
Wang et al., 2019b | In vitro. Human umbilical vein endothelial cells (HUVECs) were irradiated with 0.2, 0.5, 1, 2, and 5 Gy of 137Cs gamma rays. ROS levels were measured as a marker for oxidative stress, along with pro-inflammatory cytokines, IL-6 and TNF-α. | Although ROS levels increased in a dose-dependent fashion from 0.5-5 Gy, they did not change significantly until a ~36% increase at 5 Gy. IL-6 levels significant changed at doses >0.2 Gy. IL-6 levels increased from 0 Gy to 0.2 Gy, decreased from 0.2 Gy to 0.5 Gy, and gradually increased again from 0.5 Gy until a maximum increase of ~50% at 5 Gy. TNF-α levels did not change significantly until 2 Gy. TNF-α levels increased by ~25% at 2 Gy and 5 Gy.
Philipp et al., 2020 | In vitro. Human TICAE cells were irradiated with 0.25, 0.5, 2, and 10 Gy of 137Cs gamma rays at a rate of 0.4 Gy/min. Levels of the antioxidant, SOD1, were measured along with the inflammatory marker, ICAM1, and pro-inflammatory transcription factor STAT1, at 4 hours, 24 hours, 48 hours, and 1 week post-irradiation to assess oxidative stress and pro-inflammatory mediators, respectively. | SOD1 levels did not follow a dose-dependent pattern of change at any time point. SOD1 levels had a maximum decrease of 0.5-fold at 2 Gy. ICAM1 levels had maximum increases of 1.4-fold at 10 Gy. The earliest increase in STAT1 occurred after 2 Gy.
Abdel-Magied & Shedid, 2019 | In vivo. Adult, male, Wistar albino rats underwent whole body irradiation with 8 Gy of 137Cs gamma rays at a rate of 0.4092 Gy/min. The antioxidants SOD, CAT, GSH, and GPx were measured to assess IR-induced oxidative stress. The inflammatory markers ICAM1, TNF-α, IL-18, and CRP were measured to examine subsequent changes in pro-inflammatory mediators. | Compared to non-irradiated controls, SOD, CAT, GSH, and GPx decreased by 53%, 62%, 56%, and 51%, respectively. Compared to non-irradiated controls, ICAM1, TNF-α, IL-18, and CRP increased by ~138%, ~132%, ~150%, and ~116%, respectively.
Cho et al., 2017 | In vivo. 10-week-old, male, C57BL/6 mice were irradiated with fractionated doses of 40, 60, and 106.7 Gy of 137Cs gamma rays over the course of 4 weeks. Levels of superoxide anion were measured along with the protein expression of the pro-inflammatory mediators TNF-α and MCP-1. | ROS levels increased to a maximum of 6.3-fold compared to the control at 4 hours post-irradiation. Protein expression of TNF-α and MCP-1 both had a maximum increase of 18.4-fold and 5.8-fold, respectively, at 8 hours post-irradiation.
Ismail et al., 2016 | In vivo. Female Wistar rats underwent whole-body irradiation with 7 Gy of 137Cs gamma rays at a rate of 0.456 Gy/min. Levels of the antioxidants SOD, CAT, and GSH-Px were measured following irradiation, along with levels of the pro-inflammatory cytokines TNF-α, IL-1β, IL-6, and TGF- β1. | Following irradiation, the activity of antioxidant enzymes significantly decreased following irradiation (19% for SOD, 33% for CAT, and 19% for GSH-Px). This increase in oxidative stress was accompanied by an increase in pro-inflammatory cytokine levels of 199%, 429%, 142%, and 147% for TNF-α, IL-1β, IL-6, and TGF- β1, respectively.
Ismail et al., 2015 | In vivo. Female Wistar rats underwent whole-body irradiation with 7 Gy of 137Cs gamma rays at a rate of 0.456 Gy/min. Levels of the antioxidants SOD, CAT, and GSH-Px were measured following irradiation, along with levels of the pro-inflammatory cytokines TNF-α, IL-1β, IL-6, and TGF- β1. | Following irradiation, the activity of antioxidant enzymes significantly decreased following irradiation (~19% for SOD, ~34% for CAT, and ~16% for GSH-Px). This increase in oxidative stress was accompanied by an increase in pro-inflammatory cytokine levels of ~257%, ~150%, and ~160% for TNF-α, IL-6, and TGF- β1, respectively.
Chen et al., 2019 | In vivo. Male Sprague Dawley rats underwent 7 and 21 days of tail suspension to simulate microgravity conditions. Levels of H2O2 were measured to analyze microgravity oxidative stress. Levels of IL-6, IFN-γ, and TNF-α were measured to analyze associated changes to pro-inflammatory mediators. | After 7 days of simulated microgravity, H2O2 levels increased by ~39-75% compared to the control depending on the region of tissue analyzed. After 21 days of simulated microgravity, expression of IL-6, IFN-γ, and TNF-α decreased by ~32-52%, ~39-40%, and ~24-42%, respectively.

Time scale:
Time Concordance
Reference | Experiment Description | Result
Philipp et al., 2020 | In vitro. Human TICAE cells were irradiated with 0.25, 0.5, 2, and 10 Gy of 137Cs gamma rays at a rate of 400 mGy/min. Levels of the antioxidant SOD1 were measured along with the inflammatory marker ICAM1 at 4 hours, 24 hours, 48 hours, and 1 week post-irradiation to assess oxidative stress and pro-inflammatory mediators, respectively. | TICAE cells that were irradiated with 10 Gy showed ~1.2-fold increases in SOD1 levels at 24 and 48 hours, a decrease of ~0.2-fold at 1 week, and no change at 4 hours. ICAM1 levels increased by ~1.2-fold at 4 hours, ~1.15 at 24 hours, ~1.1-fold at 48 hours, and ~1.4-fold at 1 week).
Cho et al., 2017 | In vivo. Male C57BL/6 mice were irradiated with fractionated doses of 40, 60, and 106.7 Gy of 137Cs gamma rays over the course of 4 weeks. Levels of superoxide anion were measured along with the protein expression of the pro-inflammatory mediators and MCP-1 at 4, 8, and 24 hours post-irradiation. | ROS levels were significantly increased at 4, 8, and 24 hours. ROS generation was highest at 4 hours post-irradiation (6.3-fold increase compared to control) before decreasing by 59% from 4 hours to 8 hours (2.6-fold increase compared to control) and maintaining the same level at 24 hours (2.6-fold increase compared to control). Protein expression of TNF-α and MCP-1 both increased in a time-dependent manner from 0 hours to 8 hours before a significant reduction from 8 hours to 24 hours. Both pro-inflammatory mediators saw their first significant changes at 8 hours, but only TNF-α experienced another significant increase at 24 hours post-irradiation while MCP-1 did not.

Feedback loops:
Positive feedback loop: oxidative stress upregulates production of pro-inflammatory cytokines, which in turn upregulate ROS production. The macrophages that are recruited in an oxidative stress-induced inflammatory response can also produce ROS and activate the pro-inflammatory mediator, TGF-β (Venkatesulu et al., 2018). Another positive feedback loop is formed by ROS and NF-κB, as ROS activates NF-κB, resulting in expression of the genes, COX-2 and 5-LPO, which are responsible for ROS production (Ping et al., 2020).

Taxonomic applicability:
Most evidence defining the relationship is derived from mice or rat models. A small number of in vitro human studies were available. Males have been studied more often than females. The age of the models remained unspecified in several studies, while a few studies reported evidence from adult and adolescent models.

References:
Abdel-Magied, N. and S. M. Shedid (2019), “Impact of zinc oxide nanoparticles on thioredoxin-interacting protein and asymmetric dimethylarginine as biochemical indicators of cardiovascular disorders in gamma-irradiated rats”, Environmental Toxicology, Vol. 35, John Wiley & Sons, Ltd., Hoboken, https://doi.org/10.1002/tox.22879.
Chen, B. et al. (2019), “The Impacts of Simulated Microgravity on Rat Brain Depended on Durations and Regions”, Biomedical and Environmental Sciences, Vol. 32/7, Elsevier, Amsterdam, https://doi.org/10.3967/bes2019.067.
Cho, H. J. et al. (2017), “Role of NADPH oxidase in radiation-induced pro-oxidative and pro-inflammatory pathways in mouse brain”, International Journal of Radiation Biology, Vol. 93/11, Informa, London, https://doi.org/10.1080/09553002.2017.1377360.
Ismail, A. F. M., F.S.M. Moawed and M. A. Mohamed (2015), “Protective mechanism of grape seed oil on carbon tetrachloride-induced brain damage in γ-irradiated rats”, Journal of Photochemistry and Photobiology B: Biology, Vol. 153, Elsevier, Amsterdam, https://doi.org/10.1016/j.jphotobiol.2015.10.005.
Ismail, A. F. M., A. A. M. Salem and M. M. T. Eassawy (2016), “Modulation of gamma-irradiation and carbon tetrachloride induced oxidative stress in the brain of female rats by flaxseed oil”, Journal of Photochemistry and Photobiology B: Biology, Vol. 161, Elsevier, Amsterdam, https://doi.org/10.1016/j.jphotobiol.2016.04.031.
Karam, H. M. and R. R. Radwan (2019), “Metformin modulates cardiac endothelial dysfunction, oxidative stress and inflammation in irradiated rats: A new perspective of an antidiabetic drug”, Clinical and Experimental Pharmacology and Physiology, Vol. 46/12, Wiley-Blackwell, Hoboken, https://doi.org/10.1111/1440-1681.13148.
Philipp, J. et al. (2020), “Radiation Response of Human Cardiac Endothelial Cells Reveals a Central Role of the cGAS-STING Pathway in the Development of Inflammation”, Proteomes, Multidisciplinary Digital Publishing Institute, Basel, https://doi.org/10.3390/proteomes8040030.
Ping, Z. et al. (2020), “Review Article Oxidative Stress in Radiation-Induced Cardiotoxicity”, Oxidative Medicine and Cellular Longevity, Vol. 2020, Hindawi, London, https://doi.org/10.1155/2020/3579143.
Ramadan, R. et al. (2021), “The role of connexin proteins and their channels in radiation-induced atherosclerosis”, Cellular and molecular life sciences: CMLS, Vol. 78/7, Springer, London, https://doi.org/10.1007/s00018-020-03716-3.
Slezak, J. et al. (2017), “Potential markers and metabolic processes involved in the mechanism of radiation-induced heart injury”, Canadian Journal of Physiology and Pharmacology, Vol. 95/10, Canadian Science Publishing, Ottawa, https://doi.org/10.1139/cjpp-2017-0121. 
Slezak, J. et al. (2015), “Mechanisms of cardiac radiation injury and potential preventive approaches”, Canadian Journal of Physiology and Pharmacology, Vol. 93/9, Canadian Science Publishing, Ottawa, https://doi.org/10.1139/CJPP-2015-0006.
Sylvester, C. B. et al. (2018), “Radiation-induced Cardiovascular Disease: Mechanisms and importance of Linear energy Transfer”, Frontiers in Cardiovascular Medicine, Vol. 5, Frontiers Media SA, Lausanne, https://doi.org/10.3389/fcvm.2018.00005.
Venkatesulu, B. P. et al. (2018), “Radiation-Induced Endothelial Vascular Injury: A Review of Possible Mechanisms”, JACC: Basic to translational science, Vol. 3/4, Elsevier, Amsterdam, https://doi.org/10.1016/j.jacbts.2018.01.014.
Wang, H. et al. (2019a), “Radiation-induced heart disease: a review of classification, mechanism and prevention”, International Journal of Biological Sciences, Vol. 15/10, Ivyspring International Publisher, Sydney, https://doi.org/10.7150/ijbs.35460.
Wang, H. et al. (2019b), “Gamma Radiation-Induced Disruption of Cellular Junctions in HUVECs Is Mediated through Affecting MAPK/NF-κB Inflammatory Pathways”, Oxidative medicine and cellular longevity, Vol. 2019, Hindawi, London, https://doi.org/10.1155/2019/1486232.